Organism: Homo sapiens

Regulation collected from pathway and interaction resources:
MYC (Myc proto-oncogene protein) activates [this gene product] [SPIKE; PMID 17093053]
AR (Androgen receptor) regulates transcription of [this gene product] [HTRIdb; PMID 20610535]
Binding partners, no direction known: AGTRAP [HINT, IntAct; PMID 25910212, 32296183]

Intercellular roles and location: intracellular

Target: PNPO
Identifier: Q9NVS9
Protein name: Pyridoxine-5'-phosphate oxidase